7-methoxy-4-trifluoromethylcoumarin
Rattus norvegicus, Comparative Toxicogenomics Database, MeSH C540005

Interactions in context:
- acetonitrile inhibits the reaction [CYP2C11 protein results in increased metabolism of 7-methoxy-4-trifluoromethylcoumarin] (PMID 19858067)
- Clotrimazole inhibits the reaction [CYP2C11 protein results in increased metabolism of 7-methoxy-4-trifluoromethylcoumarin] (PMID 19858067)
- CYP2C11 protein results in increased metabolism of 7-methoxy-4-trifluoromethylcoumarin (PMID 19858067)
- Dimethyl Sulfoxide inhibits the reaction [CYP2C11 protein results in increased metabolism of 7-methoxy-4-trifluoromethylcoumarin] (PMID 19858067)
- Fluoxetine inhibits the reaction [CYP2C11 protein results in increased metabolism of 7-methoxy-4-trifluoromethylcoumarin] (PMID 19858067)
- Ketoconazole inhibits the reaction [CYP2C11 protein results in increased metabolism of 7-methoxy-4-trifluoromethylcoumarin] (PMID 19858067)
- Clotrimazole inhibits the reaction [CYP2C6 protein results in increased metabolism of 7-methoxy-4-trifluoromethylcoumarin] (PMID 19858067)
- CYP2C6 protein results in increased metabolism of 7-methoxy-4-trifluoromethylcoumarin (PMID 19858067)
- Dimethyl Sulfoxide inhibits the reaction [CYP2C6 protein results in increased metabolism of 7-methoxy-4-trifluoromethylcoumarin] (PMID 19858067)
- Fluoxetine inhibits the reaction [CYP2C6 protein results in increased metabolism of 7-methoxy-4-trifluoromethylcoumarin] (PMID 19858067)
- Ketoconazole inhibits the reaction [CYP2C6 protein results in increased metabolism of 7-methoxy-4-trifluoromethylcoumarin] (PMID 19858067)
- acetonitrile inhibits the reaction [CYP2E1 protein results in increased metabolism of 7-methoxy-4-trifluoromethylcoumarin] (PMID 19858067)
- CYP2E1 protein results in increased metabolism of 7-methoxy-4-trifluoromethylcoumarin (PMID 19858067)
- Dimethyl Sulfoxide inhibits the reaction [CYP2E1 protein results in increased metabolism of 7-methoxy-4-trifluoromethylcoumarin] (PMID 19858067)

Effects on cell and tissue processes:
- [naringenin results in decreased oxidative demethylation] which results in decreased methylation of 7-methoxy-4-trifluoromethylcoumarin, in Sf9 Cells, Microsomes (PMID 33007396)
